Pathway: phospholipid metabolism
Organism: Clostridium tetani (strain Massachusetts / E88)

Class: Lipid metabolism

Member: Phosphate acyltransferase, gene plsX (CTC_01242), UniProt Q895N0, EC 2.3.1.274
  a fatty acyl-[ACP] + phosphate = an acyl phosphate + holo-[ACP] [RHEA:42292]
  Location: Cytoplasm
  Function: Catalyzes the reversible formation of acyl-phosphate (acyl-PO(4)) from acyl-[acyl-carrier-protein] (acyl-ACP). This enzyme utilizes acyl-ACP as fatty acyl donor, but not acyl-CoA.
  Evidence for the pathway: by sequence model
